One subsystem of iEcSMS35_1347, a genome-scale metabolic model of Escherichia coli SMS-3-5: 10 reactions and 13 genes.

1. Alanine racemase, EC 5.1.1.1
   L-Alanine <-> D-Alanine  (cytosol)
   Genes: alr1 or alr2

2. D-Amino acid dehydrogenase, EC 1.4.99.1
   D-Alanine + FAD + H2O -> FADH2 + Ammonium + Pyruvate  (cytosol)
   Genes: dadA

3. L-alanine transaminase, EC 2.6.1.2
   2-Oxoglutarate + L-Alanine <-> L-Glutamate + Pyruvate  (cytosol)
   Genes: EcSMS35_2445 or EcSMS35_2531

4. Aspartate transaminase, EC 2.6.1.1
   2-Oxoglutarate + L-Aspartate <-> L-Glutamate + Oxaloacetate  (cytosol)
   Genes: aspC

5. L-asparaginase, EC 3.5.1.38, 3.5.5.4, 3.5.1.1
   L-Asparagine + H2O -> L-Aspartate + Ammonium  (periplasm)
   Genes: ansB_1

6. Valine-pyruvate aminotransferase, EC 2.6.1.66
   3-Methyl-2-oxobutanoate + L-Alanine -> Pyruvate + L-Valine  (cytosol)
   Genes: EcSMS35_3895

7. L-asparaginase, EC 3.5.1.38, 3.5.5.4, 3.5.1.1
   L-Asparagine + H2O -> L-Aspartate + Ammonium  (cytosol)
   Genes: ansA or EcSMS35_0853

8. Asparagine synthase (glutamine-hydrolysing), EC 6.3.5.4
   L-Aspartate + ATP + L-Glutamine + H2O -> AMP + L-Asparagine + L-Glutamate + H+ + Diphosphate  (cytosol)
   Genes: asnB

9. Asparagine synthetase, EC 6.3.1.1, 6.3.5.4
   L-Aspartate + ATP + Ammonium -> AMP + L-Asparagine + H+ + Diphosphate  (cytosol)
   Genes: asnA

10. L-aspartase, EC 4.3.1.1
   L-Aspartate -> Fumarate + Ammonium  (cytosol)
   Genes: aspA

Genes: alr1, alr2, EcSMS35_2445, EcSMS35_2531, dadA, ansA, EcSMS35_0853, ansB_1, asnB, asnA, aspA, aspC, EcSMS35_3895

Subsystem: Alanine and Aspartate Metabolism